One subsystem of Zymomonas mobilis ZM4 (BioModels BIOMD0000001088), a genome-scale metabolic model of Zymomonas mobilis: 7 reactions and 7 genes.
The model assigns no subsystems; reactions are grouped by the KEGG pathway of their KEGG reaction, so a group may be only a fragment of its pathway.

reaction | equation | compartment | EC | gene rule | PMID
hydroxymethylpyrimidine kinase | ATP; Adenosine 5'-triphosphate + 4-Amino-5-hydroxymethyl-2-methylpyrimidine; Toxopyrimidine; 4-Amino-2-methyl-5-pyrimidinemethanol -> ADP; Adenosine 5'-diphosphate + H+;Hydron + 4-Amino-2-methyl-5-phosphomethylpyrimidine; 4-Amino-5-phosphomethyl-2-methylpyrimidine | cytoplasm | 2.7.1.49 | Q5NNT3 [ZMO1003] | -
thiamine-phosphate pyrophosphorylase | H+;Hydron + 4-Methyl-5-(2-phosphoethyl)thiazole; 4-Methyl-5-(2-phosphono-oxyethyl)thiazole + 2-Methyl-4-amino-5-hydroxymethylpyrimidine diphosphate; 4-Amino-2-methyl-5-diphosphomethylpyrimidine -> Diphosphate; Diphosphoric acid; Pyrophosphate; Pyrophosphoric acid; PPi + Thiamin monophosphate; Thiamine monophosphate; Thiamin phosphate; Thiamine phosphate; TMP | cytoplasm | 2.5.1.3 | H2VFR1 [ZMO0332] or Q5NML1 [ZMO1425] | -
thiamine-monophosphate kinase | ATP; Adenosine 5'-triphosphate + Thiamin monophosphate; Thiamine monophosphate; Thiamin phosphate; Thiamine phosphate; TMP -> ADP; Adenosine 5'-diphosphate + Thiamin diphosphate; Thiamine diphosphate; Thiamin pyrophosphate; TPP; ThPP | cytoplasm | 2.7.4.16 | D2YW35 [ZMO1553] | -
thiamine-phosphate pyrophosphorylase | 2 H+;Hydron + 2-Methyl-4-amino-5-hydroxymethylpyrimidine diphosphate; 4-Amino-2-methyl-5-diphosphomethylpyrimidine + 2-(2-Carboxy-4-methylthiazol-5-yl)ethyl phosphate; 4-Methyl-5-[2-(phosphonooxy)ethyl]-1,3-thiazole-2-carboxylate; cThz-P -> CO2; Carbon dioxide + Diphosphate; Diphosphoric acid; Pyrophosphate; Pyrophosphoric acid; PPi + Thiamin monophosphate; Thiamine monophosphate; Thiamin phosphate; Thiamine phosphate; TMP | cytoplasm | 2.5.1.3 | H2VFR1 [ZMO0332] or Q5NML1 [ZMO1425] | -
1-deoxy-D-xylulose-5-phosphate synthase | Pyruvate; Pyruvic acid; 2-Oxopropanoate; 2-Oxopropanoic acid; Pyroracemic acid + H+;Hydron + D-Glyceraldehyde 3-phosphate; (2R)-2-Hydroxy-3-(phosphonooxy)-propanal; Glyceraldehyde 3-phosphate -> CO2; Carbon dioxide + 1-Deoxy-D-xylulose 5-phosphate | cytoplasm | 2.2.1.7 | Q5NN52 [ZMO1234] or Q5NM38 [ZMO1598] | -
thiazole synthase | 1-Deoxy-D-xylulose 5-phosphate + Iminoglycine; Iminoacetic acid; 2-Iminoacetate + Thiocarboxy-[sulfur-carrier protein];[Sulfur-carrier protein]-Gly-NH-CH2-C(O)SH -> 2 H2O;Water + Sulfur-carrier protein;[Sulfur-carrier protein];[Sulfur-carrier protein]-Gly-Gly + 2-[(2R,5Z)-2-Carboxy-4-methylthiazol-5(2H)-ylidene]ethyl phosphate | cytoplasm | 2.8.1.10 | Q5NPJ8 [ZMO0738] | -
phosphomethylpyrimidine kinase | ATP; Adenosine 5'-triphosphate + 4-Amino-2-methyl-5-phosphomethylpyrimidine; 4-Amino-5-phosphomethyl-2-methylpyrimidine -> ADP; Adenosine 5'-diphosphate + 2-Methyl-4-amino-5-hydroxymethylpyrimidine diphosphate; 4-Amino-2-methyl-5-diphosphomethylpyrimidine | cytoplasm | 2.7.4.7 | Q5NNT3 [ZMO1003] | -

Genes: H2VFR1, Q5NML1, D2YW35, Q5NNT3, Q5NPJ8, Q5NN52, Q5NM38

Subsystem: Thiamine metabolism